Curated chemical-gene interactions, Comparative Toxicogenomics Database
Organism: Cavia porcellus

The compound results in decreased activity of protein:
- ALOX5 (PMID 12954791)

Compound: 2-(4-(quinolin-2-yl-methoxy)phenyl)-2-cyclopentylacetic acid (MeSH C079315)
